# Il17c
Organism: Mus musculus
Protein name: Interleukin-17C

Receptors in cell-cell communication lists:
1. Il17re (Interleukin-17 receptor E): listed by CellTalkDB, ConnectomeDB2025, NicheNet v1; PMID 21993849, 21993848
2. Il17ra (Interleukin-17 receptor A): listed by ConnectomeDB2025, NicheNet v1; inferred from the human pair; PMID 21993848
3. Il17ra+Il17re: listed by CellChatDB v2, LIANA mouse consensus; IL17 signalling; secreted signaling; KEGG: mmu04060